Possible Homo sapiens genes, matched automatically to the figure's text: ARC, CHP2, CHP1

Caption: Silent chromatin assembly in budding and fission yeast. (A) Cis-acting DNA sequences (nucleation sites, yellow boxes) are necessary to nucleate assembly of silent chromatin. Trans-acting proteins that directly bind the nucleation sites are indicated. Nucleation sites at fission yeast centromeres are likely to exist, although they have not been identified to date (yellow boxes). Bidirectional transcription (indicated by black arrows) of cendg/dh/H-like sequences (red boxes) is thought to produce dsRNA, which is processed into siRNAs by the RNAi machinery in S. pombe. siRNAs are required at least for the initiation of heterochromatin assembly at the silent mating-type locus and in addition for the maintenance of heterochromatin at centromeres. (B) Sir3 and Sir4 have dimerization capacity that results in the spread of the SIR complex outward from the nucleation site. Sir3 contributes to the specificity for deacetylated histone tails, whereas Sir4 enhances the affinity of the complex through its ability to bind DNA. Sir2-mediated deacetylation keeps telomeric nucleosomes hypoacetylated creating a high-affinity binding site for Sir3. (C) In S. pombe, the RITS complex promotes Clr4-mediated H3K9 methylation by associating with nascent transcripts through siRNA base pairing, and with methylated H3K9 through the chromodomain of its Chp1 subunit. Low levels of H3K9 methylation are maintained in RNAi mutant cells by a yet to be identified alternative pathway (putative nucleation element, yellow box). Primary siRNAs originating from dsRNA formed by bidirectional transcription of a centromeric sequence could prime further dsRNA synthesis and secondary siRNA generation by recruiting the RDRC complex to the nascent transcript. This would allow the spreading of H3K9me away from the nucleation site. H3K9me is bound by the chromodomain proteins Chp1, Chp2 and Swi6. The binding of Chp2 to H3K9me results in the recruitment of the SHREC complex, which in turn deacetylates H3K14. For unknown reasons this reduces RNA Pol II occupancy.
Paper: Silent chromatin at the middle and ends: lessons from yeasts. Marc Bühler, et al. EMBO J. 2009 Aug 5;28(15):2149-2161. PMC2722250, F2
Pathway figure: Silent chromatin assembly in budding and fission yeast
